Curcumin actions on the WNT pathway in cancer therapy
Curcumin: a therapeutic strategy in cancers by inhibiting the canonical WNT/β-catenin pathway. Alexandre Vallée, et al. J Exp Clin Cancer Res. 2019;38:323. PMC6647277, Fig. 5

Curcumin actions on the WNT pathway in cancer therapy. Curcumin modulates cancer progression through the regulation of several signaling pathways. Attachment of ligands to their corresponding receptors leads to the activation of downstream pathways, including PI3K, STAT, caspase. These signaling pathways have a major role in cell survival, proliferation, apoptosis, angiogenesis, migration and metastasis. The decrease of Akt pathway by curcumin leads to the activation of p53 signaling and Bad-mediated apoptotic pathway contributing to cancer cell survival. Moreover, the downregulation of Akt pathway is associated with the inhibition of NF-ϰB signaling pathway, responsible for the inflammation. By decreasing WNT pathway, curcumin leads to the activate GSK-3β activity which induces β-catenin phosphorylation and then its degradation. The inhibition of the WNT pathway is associated with the control of proliferation and angiogenesis. The increase of caspase pathway by curcumin leads to apoptosis whereas curcumin decreases the STAT3 signaling pathway to counteract migration and proliferation. The activation of PPARγ by curcumin leads to the downregulation of the WNT pathway and the control of inflammation. WNT pathway downregulation results in the decrease of PI3K and STAT3 signaling pathways but the increase of caspase

Candidate Homo sapiens genes, from OCR of the figure and alias matching: STAT3, GSK3B, BAD, MTOR, CTNNB1
